Text mining of the figure suggests these Homo sapiens genes: TP53, MDM2, FAS

Caption: Simplified model showing the role of the MDM2/p53 axis in regulating the sensitivity to cisplatin and Nutlin-3 in wild-type p53-expressing TC cells. P53 is a transcriptional activator of p21, Fas and MDM2. Cisplatin sensitive TC cells have low levels of p21 and cisplatin-resistant TC cells, due to higher CDKN1A expression levels and lower levels of Oct4 and miR-106b family members, high levels of cytoplasmic p21, which is a key determinant of resistance to cisplatin-induced apoptosis. Cisplatin-induced apoptosis in TC cells also involves activation of the Fas death receptor pathway via elevated Fas membrane expression. High cytoplasmic p21 levels inhibit Fas death receptor-mediated apoptosis in cisplatin-resistant TC cells. Moreover, cisplatin-induced DNA damage activates p53 and enhances release of p53 from MDM2–p53 complex, while sustained MDM2–p53 complex formation is found in cisplatin-resistant cells. Interfering in MDM2–p53 complex formation by Nutlin-3 treatment (or suppression of MDM2) substantially induces Fas expression, resulting in apoptosis of both cisplatin sensitive and resistant TC cells. Cisplatin in combination with Nutlin-3 further enhances Fas expression and sensitises cisplatin-sensitive and resistant TC cells to cisplatin-induced apoptosis. Dotted lines indicate interaction or signaling. Solid lines indicate p53-dependent transcription. Grey dotted and solid lines specify reduced activity
Paper: Disruption of the MDM2–p53 interaction strongly potentiates p53-dependent apoptosis in cisplatin-resistant human testicular carcinoma cells via the Fas/FasL pathway. R Koster, et al. Cell Death Dis. 2011 Apr;2(4):e148. PMC3122064, F7
Pathway figure: Simplified model showing the role of the MDM2/p53 axis in regulating the sensitivity to cisplatin and Nutlin-3 in wild-type p53-expressing TC cells
